# sigD regulon

Organism: Corynebacterium glutamicum ATCC 13032
Source: Abasy Atlas

Activated targets (25):
- cg0697, hypothetical protein: strong evidence
- cg3179, acyl-CoA synthetase: strong evidence
- cg0811, acetyl/propionyl CoA carboxylase subunit beta: strong evidence
- cg0810, hypothetical protein: weak evidence
- lppS (cg2720), ErfK/YbiS/YcfS/YnhG family lipoprotein: strong evidence
- cg0136, hypothetical protein: strong evidence
- cg1247, hypothetical protein: strong evidence
- cg1246, hypothetical protein: weak evidence
- cg1386, electron transfer flavoprotein, beta subunit: strong evidence
- cg0486, ABC transporter: strong evidence
- cg0532, hypothetical protein: strong evidence
- cg2572, hypothetical protein: strong evidence
- cg3178, polyketide synthase: strong evidence
- cg0607, hypothetical protein: strong evidence
- cg3177, propionyl-CoA carboxylase subunit beta: weak evidence
- cg3009: strong evidence
- cg2876, adenylosuccinate lyase: strong evidence
- cg0809, Maf-like protein: weak evidence
- cmt1 (cg0413), trehalose corynomycolyl transferase: strong evidence
- cmt3 (cg1052), corynomycolyl transferase: strong evidence
- cg1056: strong evidence
- cop1 (cg3182), trehalose corynomycolyl transferase: strong evidence
- cg3180, hypothetical protein: weak evidence
- cg3181, hypothetical protein: weak evidence
- cg2320, transcriptional regulator: strong evidence

Regulator gene: cg0696
